Organism: Saccharomyces cerevisiae S288C
EC: 5.4.2.7
Location: Cytoplasm. Nucleus
General function: Involved in intramolecular transferase activity, phosphotransferases
Specific function: This enzyme participates in both the breakdown and synthesis of glucose

## Reactions
Glucose 1-phosphate + Glyceric acid 1,3-biphosphate => Alpha-D-Glucose 1,6-bisphosphate + 3-Phosphoglyceric acid

## Pathways
Amino sugar and nucleotide sugar metabolism (PW002413); Starch and sucrose metabolism (PW002481); Amino sugar and nucleotide sugar metabolism (ec00520); Galactose metabolism (ec00052); Glycolysis / Gluconeogenesis (ec00010); Pentose phosphate pathway (ec00030); Purine metabolism (ec00230)

## Metabolites
Glyceric acid 1,3-biphosphate; Glucose 1-phosphate; 3-Phosphoglyceric acid; Glucose 6-phosphate; Alpha-D-Glucose 1,6-bisphosphate

## Gene Ontology
Function: catalytic activity; binding; ion binding; cation binding; metal ion binding; magnesium ion binding; isomerase activity; intramolecular transferase activity; intramolecular transferase activity, phosphotransferases
Process: metabolic process; primary metabolic process; carbohydrate metabolic process

## References
PMID 9169872, PMID 14562095, PMID 14562106, PMID 15665377, PMID 18042468, PMID 18407956

Protein: Phosphoglucomutase YMR278W (PRM15, YMR278W, UniProt Q03262); also called PGM, Glucose phosphomutase